FAM117A (Homo sapiens): relations recorded in Comparative Toxicogenomics Database
Gene-to-gene relations here were derived automatically, often by joining two papers through a shared chemical. They need not mean that one gene acts on the other.

FAM117A has its expression controlled by NOG [PMID 27188386].
FAM117A is affected by 17beta-estradiol [PMID 31614463]; 2,3,7,8-tetrachlorodibenzodioxine [PMID 20106945, 21632981, 22574217]; 2-deoxy-D-glucose [PMID 33770205]; 2-palmitoylglycerol [PMID 37199045]; Aflatoxin B2 alpha [PMID 30157460]; Docetaxel [PMID 33770205]; FR900359 [PMID 37730182]; Licochalcone B [PMID 33647349]; Resveratrol [PMID 23557933]; Zinc deficiency [PMID 18593933]; aflatoxin B1 [PMID 22100608, 27153756]; benzo[a]pyrene [PMID 20064835, 21632981, 26238291, 32234424]; benzo[e]pyrene [PMID 30157460]; butyric acid [PMID 33770205]; caffeine [PMID 35688186]; cisplatin [PMID 33770205]; copper(II) sulfate [PMID 19549813]; cyclosporin A [PMID 20106945, 25562108]; disodium selenite [PMID 18175754]; dorsomorphin [PMID 27188386]; doxorubicin [PMID 29803840]; hydrogen peroxide [PMID 20044591]; leflunomide [PMID 28988120]; methapyrilene [PMID 30157460]; methotrexate [PMID 33770205].
FAM117A is affected by methylisothiazolinone [PMID 31629900]; phenylmercury acetate [PMID 26272509, 27188386]; quercetin [PMID 21632981]; silicon dioxide [PMID 25351596, 25895662]; sunitinib [PMID 31533062]; testosterone [PMID 33359661]; trichostatin A [PMID 24935251, 26272509, 27188386, 28542535, 33770205]; urethane [PMID 28818685]; valproic acid [PMID 17292431, 23179753, 25979313, 29154799].